# C1b-C2b:*-*:C1b+C1c-C2b+C1c; C1b-C2b:*-*:C1b+C5a-C2b+C5a
KEGG reaction class RC03598 (atom-type changes at the reaction centre, the different atoms and the matched atoms)
